Sizofiran
Mus musculus, Comparative Toxicogenomics Database, MeSH D012566

Sizofiran results in increased expression of mRNA:
- Il6 (PMID 10052129)

Sizofiran results in increased expression of protein:
- Il6 (PMID 10052129)

Interactions in context:
- [Cyclophosphamide co-treated with Sizofiran] results in increased expression of CSF1 mRNA (PMID 10052129)
- Sizofiran promotes the reaction [Cyclophosphamide results in increased expression of IL6 mRNA] (PMID 10052129)
- Sizofiran promotes the reaction [Cyclophosphamide results in increased expression of IL6 protein] (PMID 10052129)
- [Cyclophosphamide co-treated with Sizofiran] results in increased expression of KITL mRNA (PMID 10052129)
- [Cyclophosphamide co-treated with Sizofiran] results in increased expression of KLRB1C mRNA (PMID 10052129)
